Pathway: UMP biosynthesis via salvage pathway
Organism: Pelobacter propionicus (strain DSM 2379 / NBRC 103807 / OttBd1)

Class: Pyrimidine metabolism

Sub-pathway: UMP from uracil
Step 1 of 1: Uracil phosphoribosyltransferase, gene upp (Ppro_0947), UniProt A1AMK6, EC 2.4.2.9
  UMP + diphosphate = 5-phospho-alpha-D-ribose 1-diphosphate + uracil [RHEA:13017]
  Cofactors: Mg(2+)
  Regulation: Allosterically activated by GTP.
  Function: Catalyzes the conversion of uracil and 5-phospho-alpha-D-ribose 1-diphosphate (PRPP) to UMP and diphosphate.
  Evidence for the pathway: by sequence model
